SynGO synapse annotation of GAPDH
GO-CAM causal activity model. Organism: Sus scrofa.
Rationale: Results section: "Endogenous Formation of ATP in the PSD" - Literal: "...the PSD fractions were incubated with ADP, D,L-G3P, NAD, and 32Pi. The amount of ATP formed endogenously was determined by the Ca21yCaM-dependent phosphorylation of the PSD proteins (Fig. 6, lanes 1 and 2)." "By using the kinase activity to estimate the ATP amount, our results indicated that, in three independent experiments, the ATP formed endogenously was 369, 360, and 353 fmol ATP per mg PSD, resulting in an average yield of 361 6 2.1 fmol ATP per mg PSD protein. Endogenous formation of ATP with rat cortex PSD was similar to that using the porcine PSD (data not shown).". Experimental description: Species used was: porcine - Sus scrofa. Methods: -Literal: "Adult porcine brain, obtained from a local slaughter house, was dissected, and the cerebral cortex was employed for the studies illustrated in the figures"

Annotated activities:
1. activity of GAPDH [cell fractionation, radioisotope assay: PMID 9371836]
   part of: ATP metabolic process (occurs in postsynapse) [PMID 9371836]
2. activity of GAPDH [cell fractionation, radioisotope assay: PMID 9371836]
   part of: ATP metabolic process (occurs in postsynapse (occurs in glutamatergic synapse (part of neocortex))) [PMID 9371836]

Gene products: GAPDH